SBML model, repository matthiaskoenig/sbmlutils: diauxic (BOUNDS)

Diauxic Growth Model
Model version: 9
BOUNDS submodel
Submodel for dynamically calculating the flux bounds. The dynamically changing flux bounds are the input to the FBA model.
Description
Dynamic Flux Balance Analysis of Diauxic Growth in Escherichia coli
The key variables in the mathematical model of the metabolic network are the glucose concentration (Glcxt), the acetate concentration (Ac), the biomass concentration (X), and the oxygen concentration (O2) in the gas phase.
This file has been produced by Matthias Koenig.
Copyright © 2017 Matthias Koenig
Redistribution and use of any part of this model, with or without modification, are permitted provided that the following conditions are met:
Redistributions of this SBML file must retain the above copyright notice, this list of conditions and the following disclaimer.
Redistributions in a different form must reproduce the above copyright notice, this list of conditions and the following disclaimer in the documentation and/or other materials provided with the distribution.

Compartments: bioreactor (size 1)

Species
- glucose: symbol Glcxt; initial 10.8
- acetate: symbol Ac; initial 0.4
- oxygen: symbol O2; initial 0.21
- biomass: symbol X; initial 0.001

Rules and equations
- lb_kin_EX_Glcxt = (-Vmax_EX_Glcxt) * Glcxt / (Km_EX_Glcxt + Glcxt)
- lb_kin_EX_O2 = -Vmax_EX_O2
- lb_EX_Ac = max(lb_default, (-Ac) / X * bioreactor / dt)
- lb_EX_Glcxt = max(lb_kin_EX_Glcxt, (-Glcxt) / X * bioreactor / dt)
- lb_EX_O2 = max(lb_kin_EX_O2, (-O2) / X * bioreactor / dt)
- lb_EX_X = max(lb_default, (-X) / X * bioreactor / dt)

Functions
- max(x, y) = {x if x > y; otherwise y}
- min(x, y) = {x if x < y; otherwise y}

Parameters
dt (fba timestep) = 0.1 3600*second; zero (zero bound) = 0 10^-3 mole 3600*second^-1; lb_default (default lower bound) = -1000 10^-3 mole 3600*second^-1; ub_default (default upper bound) = 1000 10^-3 mole 3600*second^-1; ub_EX_Ac = 1000 10^-3 mole 3600*second^-1; ub_EX_Glcxt = 1000 10^-3 mole 3600*second^-1; ub_EX_O2 = 1000 10^-3 mole 3600*second^-1; ub_EX_X = 1000 10^-3 mole 3600*second^-1; Vmax_EX_O2 = 15 10^-3 mole 3600*second^-1; Vmax_EX_Glcxt = 10 10^-3 mole 3600*second^-1; Km_EX_Glcxt (Km_vGlcxt) = 0.015 10^-3 mole litre^-1